TAS2R38 (Homo sapiens): relations recorded in Comparative Toxicogenomics Database
This database curates links between chemicals and genes. Its gene-to-gene pairs are inferred by rule, often only because both genes are linked to the same chemical, so the cited papers may not show a direct effect.

TAS2R38 is affected by 6-propyl-2-thiouracil [PMID 21629661, 22384968]; CGP 52608 [PMID 28238834]; N-phenylthiourea [PMID 21629661, 22384968]; Resveratrol [PMID 23557933]; benzo[a]pyrene [PMID 27901495]; crocidolite asbestos [PMID 17331233]; etebenecid [PMID 21629661]; formaldehyde [PMID 27905399]; probenecid [PMID 21629661].
TAS2R38 is in a complex with RORA.